A compound

Properties:
  Formula: C15H22O
  Exact mass: 218.1671
  Mol weight: 218.33

Reactions:
  Artemisinic alcohol + Oxygen + [Reduced NADPH---hemoprotein reductase] <=> this compound + [Oxidized NADPH---hemoprotein reductase] + 2 H2O (R10024, EC 1.14.14.114, 1.14.13.158)
  this compound + Oxygen + [Reduced NADPH---hemoprotein reductase] <=> Artemisinate + [Oxidized NADPH---hemoprotein reductase] + H2O (R10025, EC 1.14.14.114, 1.14.13.158)
  (11R)-Dihydroartemisinic aldehyde + NADP+ <=> this compound + NADPH + H+ (R10075, EC 1.3.1.92)

Classification:
  Lipids > PR  Prenol lipids > PR01 Isoprenoids > PR0103 C15 isoprenoids (sesquiterpenes) > PR010319 Eudesmane sesquiterpenoids

The compound described above: Artemisinic aldehyde
KEGG compound C20308

Cross-references:
  PubChem: 163312046
